Matrix metalloproteinase-17 (gene MMP17, UniProt Q9R0S3, HMDBP13493); also called MMP-17, Membrane-type matrix metalloproteinase 4, Membrane-type-4 matrix metalloproteinase, MT-MMP 4, MTMMP4, MT4-MMP, MT4MMP

Organism: Mus musculus
EC: 3.4.24.-
Specific function: Endopeptidase that degrades various components of the extracellular matrix, such as fibrin. May be involved in the activation of membrane-bound precursors of growth factors or inflammatory mediators, such as tumor necrosis factor-alpha. May also be involved in tumoral process. Not obvious if able to proteolytically activate progelatinase A. Does not hydrolyze collagen types I, II, III, IV and V, gelatin, fibronectin, laminin, decorin nor alpha1-antitrypsin.
Domains: Hemopexin (PF00045), Peptidase_M10 (PF00413), PG_binding_1 (PF01471)

Pathways
Parathyroid hormone synthesis, secretion and action (map04928)

Associated metabolites
Fibrin

Gene Ontology
Biological process: extracellular matrix organization; kidney development; drinking behavior; collagen catabolic process
Cellular component: extracellular matrix; extracellular region; anchored to membrane; plasma membrane
Molecular function: metalloendopeptidase activity; zinc ion binding

References
PMID 15489334, PMID 10471807, PMID 10567400, PMID 10799478